Pathway figure: Bioprospecting of microalgae metabolites against cytokine storm syndrome during COVID-19
Paper: Bioprospecting of microalgae metabolites against cytokine storm syndrome during COVID-19. Che Lah Wan Afifudeen, et al. Mol Biol Rep. 2021 Nov 9 ;49(2):1475-1490. PMC8576090, F3
Possible Homo sapiens genes, matched automatically to the figure's text: ACE2, MYD88, LOX

Caption: Known molecular pathways involving anti-inflammatory properties of microalgae metabolites in reducing intensity of inflammatory responses which when left unchecked leads to cytokine storm as observed in COVID-19 patients. Molecular pathway responses of some known metabolites from microalgae involved in anti-inflammatory and antioxidant pathways are mapped. Stimuli received by pattern recognition receptors (PRRs) such as Toll-like receptors (TLR) start off a cascade of pro-inflammatory responses, most probably affecting downstream myeloid differentiation primary response 88 (MyD88). The MM (in green colour) indicates microalgae metabolites that may act as inhibitors or enhancers. The metabolites, mostly peptides, can act on Ang-I (yellow colour) conversion by ACE to reduce pro-inflammatory Ang-II accumulation. Aberrated accumulation of Ang-II can further incite pro-inflammatory signalling pathways such as nuclear factor kappa B pathway (NF-κB; orange colour) and mitogen-activated protein kinase pathway (MAPK; blue colour. The MM majorly act on the pro-inflammatory NF-κB and MAPK pathways by inhibiting translocation of NF-κB/MAPK into the cell’s nucleus or preventing dephosphorylation of the kinases from both pathway thus reducing synthesis of pro-inflammatory mediators responsible for inflammation. Certain MM with antioxidant activities particularly work by enhancing nuclear factor erythroid 2–related factor 2 (NRF2) and increase production of antioxidant-related gene expression to reduce reactive oxidative speices (ROS). The arachidonic acid pathway (AA; pink colour) can incidentally be activated by increased inflammatory responses. AA released from cell membrane can be used to produce pro-inflammatory eicosanoids via COX-2 and LOX pathways. MM from the polyunsaturated fatty acid types have been observed to partially block synthesis of pro-inflammatory AA eicosanoids. Lipid derivative of MMs may also play a role as lipid regulators and have been observed to competitively block translocation of NF-κB into cell nucleus by activating nuclear receptor PPAR-γ as a mode to reduce inflammatory responses. MM, microalgae metabolites; IKK, IκB Kinase; MMP-9, matrix metallopeptidase 9; PPAR-γ, peroxisome proliferator-activated receptor gamma
